MNXR184381: hormone-sensitive lipase

Reaction: a monoglyceride (MNXM162272) + Fatty-Acids (MNXM728578) = Diacylglycerides (MNXM507760) + H2O (WATER)
Not balanced or not checked.
EC numbers: 3.1.1.79 (hormone-sensitive lipase)

The same reaction in each source database:
- ModelSEED rxn42039: H2O + Diacylglycerides = H+ + Fatty-Acids + Monoacylglycerols
